Organism: Homo sapiens
Source: miRTarBase
Content: experimentally tested microRNA to target interactions; genes are those of the organism named

Weak evidence from HITS-CLIP, PMID 19536157 (24):
- SNX12 (sorting nexin 12)
- MGAT5B (alpha-1,6-mannosylglycoprotein 6-beta-N-acetylglucosaminyltransferase B)
- MOB3A (MOB kinase activator 3A)
- GMPR (guanosine monophosphate reductase)
- KCNC3 (potassium voltage-gated channel subfamily C member 3)
- VWA2 (von Willebrand factor A domain containing 2)
- GIGYF1 (GRB10 interacting GYF protein 1)
- NOTCH2 (notch receptor 2)
- MICOS10 (mitochondrial contact site and cristae organizing system subunit 10)
- MEF2D (myocyte enhancer factor 2D)
- IFNLR1 (interferon lambda receptor 1)
- CHD4 (chromodomain helicase DNA binding protein 4)
- NTN1 (netrin 1)
- LRRC20 (leucine rich repeat containing 20)
- LTB4R2 (leukotriene B4 receptor 2)
- INSIG1 (insulin induced gene 1)
- ATF5 (activating transcription factor 5)
- CACNB1 (calcium voltage-gated channel auxiliary subunit beta 1)
- MRO (maestro)
- DKK3 (dickkopf Wnt signaling pathway inhibitor 3)
- DPYSL5 (dihydropyrimidinase like 5)
- GGA1 (golgi associated, gamma adaptin ear containing, ARF binding protein 1)
- ASCL2 (achaete-scute family bHLH transcription factor 2)
- MFSD6 (major facilitator superfamily domain containing 6)

Weak evidence from HITS-CLIP, PMID 21572407 (1):
- NACC2 (NACC family member 2)

Weak evidence from HITS-CLIP, PMID 23313552 (1):
RPL35

Weak evidence from HITS-CLIP, PMID 23824327 (15):
CYP27C1 DAZAP2 FCHSD1 FOXK1 GAPDHP44 HMGA1 LRRC3C NIPAL1 PDRG1 PKP1 PRKAG1 PRSS38 TYW3 USP49 ZKSCAN2

Weak evidence from PAR-CLIP, PMID 20371350 (4):
- ZNF85 (zinc finger protein 85)
- TMBIM4 (transmembrane BAX inhibitor motif containing 4)
- METTL21A (methyltransferase 21A, HSPA lysine)
- FAM53C (family with sequence similarity 53 member C)

Weak evidence from PAR-CLIP, PMID 21572407 (3):
- MED29 (mediator complex subunit 29)
- OTUD3 (OTU deubiquitinase 3)
- RPRM (reprimo, TP53 dependent G2 arrest mediator homolog)

Weak evidence from PAR-CLIP, PMID 22012620 (3):
SELENOS, BCL2L1, SPTLC2

Weak evidence from PAR-CLIP, PMID 22291592 (2):
CCR6, CLXN

Weak evidence from PAR-CLIP, PMID 23446348 (5):
MIDN MAP3K20 SIX5 H2AC19 H2AC18

Weak evidence from PAR-CLIP, PMID 23592263 (3):
SETD1B, SP1, STARD7

Weak evidence from PAR-CLIP, PMID 24398324 (1):
- CCDC71L (coiled-coil domain containing 71 like)

Weak evidence from PAR-CLIP, PMID 26701625 (5):
SH2D5, CCNB1IP1, BTG2, RGP1, NFIC

Weak evidence from PAR-CLIP, PMID 27292025 (1):
- KDM6B (lysine demethylase 6B)

microRNA: hsa-miR-4749-3p
